Left side:
- 11,12-epoxy-(5Z,8Z,14Z)-eicosatrienoate [11,12-EET(1−)]: CHEBI:76625; formula C20H31O3, charge -1; SMILES CCCCC/C=C\CC1OC1C/C=C\C/C=C\CCCC(=O)[O-]
- ATP [ATP(4−)]: CHEBI:30616; formula C10H12N5O13P3, charge -4; SMILES Nc1ncnc2c1ncn2[C@@H]1O[C@H](COP(=O)([O-])OP(=O)([O-])OP(=O)([O-])[O-])[C@@H](O)[C@H]1O
- CoA [coenzyme A(4−)]: CHEBI:57287; formula C21H32N7O16P3S, charge -4; SMILES CC(C)(COP(=O)([O-])OP(=O)([O-])OC[C@H]1O[C@@H](n2cnc3c(N)ncnc32)[C@H](O)[C@@H]1OP(=O)([O-])[O-])[C@@H](O)C(=O)NCCC(=O)NCCS
Right side:
- 11,12-epoxy-(5Z,8Z,14Z)-eicosatrienoyl-CoA [11,12-epoxy-(5Z,8Z,14Z)-icosatrienoyl-CoA(4−)]: CHEBI:136115; formula C41H62N7O18P3S, charge -4; SMILES CCCCC/C=C\CC1OC1C/C=C\C/C=C\CCCC(=O)SCCNC(=O)CCNC(=O)[C@H](O)C(C)(C)COP(=O)([O-])OP(=O)([O-])OC[C@H]1O[C@@H](n2cnc3c(N)ncnc32)[C@H](O)[C@@H]1OP(=O)([O-])[O-]
- AMP [adenosine 5'-monophosphate(2−)]: CHEBI:456215; formula C10H12N5O7P, charge -2; SMILES Nc1ncnc2c1ncn2[C@@H]1O[C@H](COP(=O)([O-])[O-])[C@@H](O)[C@H]1O
- diphosphate [diphosphate(3−)]: CHEBI:33019; formula HO7P2, charge -3; SMILES O=P([O-])([O-])OP(=O)([O-])O
Reaction SMILES (left to right): CCCCC/C=C\CC1OC1C/C=C\C/C=C\CCCC(=O)[O-].NC1=NC=NC2=C1N=CN2[C@@H]1O[C@H](COP(=O)([O-])OP(=O)([O-])OP(=O)([O-])[O-])[C@@H](O)[C@H]1O.CC(C)(COP(=O)([O-])OP(=O)([O-])OC[C@H]1O[C@@H](N2C=NC3=C2N=CN=C3N)[C@H](O)[C@@H]1OP(=O)([O-])[O-])[C@@H](O)C(=O)NCCC(=O)NCCS>>CCCCC/C=C\CC1OC1C/C=C\C/C=C\CCCC(=O)SCCNC(=O)CCNC(=O)[C@H](O)C(C)(C)COP(=O)([O-])OP(=O)([O-])OC[C@H]1O[C@@H](N2C=NC3=C2N=CN=C3N)[C@H](O)[C@@H]1OP(=O)([O-])[O-].NC1=NC=NC2=C1N=CN2[C@@H]1O[C@H](COP(=O)([O-])[O-])[C@@H](O)[C@H]1O.O=P([O-])([O-])OP(=O)([O-])O
Status: approved, chemically balanced.

Enzymes curated in Swiss-Prot (10 proteins, 4 organisms):
- Rattus norvegicus (Rat): Acsl4, Long-chain-fatty-acid--CoA ligase 4 (O35547; physiological direction left-to-right; experimental; PMID:23766516, PMID:28209804); Acsl5, Long-chain-fatty-acid--CoA ligase 5 (O88813; physiological direction left-to-right; experimental; PMID:28209804); Acsl3, Fatty acid CoA ligase Acsl3 (Q63151; physiological direction left-to-right; experimental; PMID:28209804)
- Homo sapiens (Human): ACSL4, Long-chain-fatty-acid--CoA ligase 4 (O60488; physiological direction left-to-right; by similarity); ACSL3, Fatty acid CoA ligase Acsl3 (O95573; physiological direction left-to-right; by similarity); ACSL5, Long-chain-fatty-acid--CoA ligase 5 (Q9ULC5; physiological direction left-to-right; by similarity)
- Mus musculus (Mouse): Acsl5, Long-chain-fatty-acid--CoA ligase 5 (Q8JZR0; physiological direction left-to-right; by similarity); Acsl3, Fatty acid CoA ligase Acsl3 (Q9CZW4; physiological direction left-to-right; by similarity); Acsl4, Long-chain-fatty-acid--CoA ligase 4 (Q9QUJ7; physiological direction left-to-right; by similarity)
- Pongo abelii (Sumatran orangutan) (Pongo pygmaeus abelii): ACSL3, Fatty acid CoA ligase Acsl3 (Q5R668; physiological direction left-to-right; by similarity)

Literature: PMID:23766516, PMID:28209804

These participants make up RHEA:52012: 11,12-epoxy-(5Z,8Z,14Z)-eicosatrienoate + ATP + CoA = 11,12-epoxy-(5Z,8Z,14Z)-eicosatrienoyl-CoA + AMP + diphosphate
Gene Ontology function: GO:0004467 long-chain fatty acid-CoA ligase activity
Specific form of: a long-chain fatty acid + ATP + CoA = a long-chain fatty acyl-CoA + AMP + diphosphate (RHEA:15421)
